Glycerol degradation via glycerol kinase pathway in Myxococcus xanthus (strain DK1622)

Class: Polyol metabolism

Sub-pathway: sn-glycerol 3-phosphate from glycerol
Step 1 of 1: Glycerol kinase, gene glpK (MXAN_6771), UniProt Q1CXI5, EC 2.7.1.30
  glycerol + ATP = sn-glycerol 3-phosphate + ADP + H(+) [RHEA:21644]
  Regulation: Inhibited by fructose 1,6-bisphosphate (FBP).
  Function: Key enzyme in the regulation of glycerol uptake and metabolism. Catalyzes the phosphorylation of glycerol to yield sn-glycerol 3-phosphate.
  Evidence for the pathway: by sequence model
